Slc15a3: innate immunity interactions
Curated in InnateDB. Organism: Mus musculus.

Slc15a3 interacts with Irf8 (physical association; Slc15a3 dna). chromatin immunoprecipitation array, macrophage, ascites, PMID 21731497